Pertussis Vaccine
Bos taurus, Comparative Toxicogenomics Database, MeSH D010567

Interactions in context:
- Chlorpheniramine results in decreased susceptibility to [ALB protein co-treated with Pertussis Vaccine] (PMID 2884595)
- Cyproheptadine results in decreased susceptibility to [ALB protein co-treated with Pertussis Vaccine] (PMID 2884595)
- Mianserin results in decreased susceptibility to [ALB protein co-treated with Pertussis Vaccine] (PMID 2884595)
